galactitol degradation

Organism: Escherichia coli K-12 MG1655
Source: EcoCyc 27.1

Identifier: GALACTITOLCAT-PWY
Synonyms: galactitol catabolism
Pathway class: Sugar Alcohols Degradation
Part of: superpathway of hexitol degradation (bacteria)
Linked pathways: glycerone phosphate -> glycolysis I (from glucose 6-phosphate); D-glyceraldehyde 3-phosphate -> glycolysis I (from glucose 6-phosphate)
Evidence: experimental

Summary:
Of the six existing hexitols, only three (D-mannitol, D-sorbitol [glucitol], and galactitol [owing to symmetry, D- and L-galactitol are identical]) occur naturally, and each of these can be utilized by E. coli K-12 as a total source of carbon and energy. Each enters the cell via a specific phosphotransferase system, so the first intracellular species is the 6-phospho-derivative (in the case of galactitol, D-galactitol-1-phosphate and D-galactitol-6-phosphate are identical). In all three cases, this sugar alcohol phosphate becomes the substrate for a dehydrogenase that oxidizes its 2-alcohol group to a keto group. In the cases of mannitol and sorbitol, the resulting keto sugar phosphate is D-fructose-6-phosphate, an intermediate of glycolysis and hence it flows through the pathways of central metabolism to satisfy the cell's need for precursor metabolites, reducing power, and metabolic energy. In the case of galactitol-1-phosphate, however, the product of the dehydrogenation is tagatose-6-phosphate, which becomes the substrate of a kinase and subsequently an aldolase (in a pair of reactions that parallel those of glycolysis) before it is converted into intermediates (D-glyceraldehde-3-phosphate and dihydroxy-acetone-phosphate) of glycolysis. 

Review: Mayer, C. and W. Boos, Hexose/Pentose and Hexitol/Pentitol Metabolism. EcoSal Module 3.4.1

Reaction steps:
1. an [HPr protein]-Nπ-phospho-L-histidine [in] + galactitol [out] => galactitol 1-phosphate [in] + an [HPr]-L-histidine [in] (EC 2.7.1.200; TRANS-RXN-161; location: inner membrane (sensu Gram-negative Bacteria))
   enzyme: transport of D-galactitol, encoded by gatA (b2094) + gatB (b2093) + gatC (b2092); Km galactitol 3.3 µM; evidence: computational, experimental, PMID 1100602, 8955298
2. galactitol 1-phosphate + NAD+ <=> keto-D-tagatose 6-phosphate + NADH + H+ (EC 1.1.1.251; 1.1.1.251-RXN)
   enzyme: galactitol-1-phosphate 5-dehydrogenase, encoded by gatD (b2091); cofactors: Zn2+; Km galactitol 1-phosphate 160 µM, galactitol 26000 µM, galactitol 25800 µM, keto-D-tagatose 6-phosphate 1000 µM, galactitol 1-phosphate 300 µM; kcat galactitol 37 /s, keto-D-tagatose 6-phosphate 19500 /s, galactitol 1-phosphate 8800 /s; evidence: experimental, PMID 1100608, 325390, 22979983, 26143925. Note: The enzyme is specific for L-galactitol 1-phosphate. No activity with D-galactitol 1-phosphate has been observed [PMID 26143925].
3. keto-D-tagatose 6-phosphate <=> D-tagatofuranose 6-phosphate (RXN-16992; spontaneous)
4. D-tagatofuranose 6-phosphate + ATP => H+ + D-tagatofuranose 1,6-bisphosphate + ADP (EC 2.7.1.144; TAGAKIN-RXN)
   enzyme: tagatose-6-phosphate kinase, encoded by pfkB (b1723); Km D-tagatofuranose 6-phosphate 5900 µM; evidence: experimental, PMID 149128
5. D-tagatofuranose 1,6-bisphosphate => glycerone phosphate + D-glyceraldehyde 3-phosphate (EC 4.1.2.40; TAGAALDOL-RXN)
   enzyme: tagatose-1,6-bisphosphate aldolase, encoded by gatY (b2096); activated by putative tagatose-1,6-bisphosphate aldolase 2 chaperone; Km D-tagatofuranose 1,6-bisphosphate 300 µM; evidence: experimental, PMID 8955298, 11976750
   enzyme: tagatose-1,6-bisphosphate aldolase, encoded by kbaY (b3137); cofactors: Zn2+; activated by putative tagatose-1,6-bisphosphate aldolase 1 chaperone; Km D-tagatofuranose 1,6-bisphosphate 260 µM; kcat D-tagatofuranose 1,6-bisphosphate 4.66667 /s; evidence: experimental, PMID 10712619, 11976750, 12626743. Note: The enzyme is highly specific for tagatose-1,6-bisphosphate over its diastereoisomer fructose-1,6-bisphosphate [PMID 10712619].

Genes (7): gatA, gatB, gatC, gatD, pfkB, gatY, kbaY
